Arginine and Proline Metabolism in Mycobacterium tuberculosis H37Rv
Subsystem of OptFlux repository model iNJ661m, a genome-scale metabolic model of Mycobacterium tuberculosis H37Rv. It holds 12 reactions and 6 genes.

reaction | equation | compartment | EC | gene rule | PMID
arginine deiminase | L-Arginine + H2O ⇌ L-Citrulline + Ammonium | cytoplasm | 3.5.3.6 | arcA | -
ornithine carbamoyltransferase | Carbamoyl-phosphate + Ornithine ⇌ L-Citrulline + H + Phosphate | cytoplasm | 2.1.3.3 | argF | -
Arginine succinyltransferase | L-Arginine + Succinyl-CoA → Coenzyme-A + H + N2-Succinyl-L-arginine | cytoplasm | 2.3.1.109 | - | -
Succinylarginine dihydrolase | 2 H2O + 2 H + N2-Succinyl-L-arginine → CO2 + 2 Ammonium + N2-Succinyl-L-ornithine | cytoplasm | 3.5.3.23 | - | -
Succinylornithine transaminase | 2-Oxoglutarate + N2-Succinyl-L-ornithine → L-Glutamate + N2-Succinyl-L-glutamate-5-semialdehyde | cytoplasm | 2.6.1.81 | - | -
Succinylglutamic semialdehyde dehydrogenase | H2O + Nicotinamide-adenine-dinucleotide + N2-Succinyl-L-glutamate-5-semialdehyde → 2 H + Nicotinamide-adenine-dinucleotide-reduced + N2-Succinyl-L-glutamate | cytoplasm | 1.2.1.71 | - | -
pyrroline 5 carboxylate reductase | 1-Pyrroline-5-carboxylate + 2 H + Nicotinamide-adenine-dinucleotide-reduced → Nicotinamide-adenine-dinucleotide + L-Proline | cytoplasm | 1.5.1.2, 1.5.99.8 | proC | -
Proline dehydrogenase | Flavin-adenine-dinucleotide-oxidized + L-Proline → 1-Pyrroline-5-carboxylate + Flavin-adenine-dinucleotide-reduced + H | cytoplasm | 1.5.-.-, 1.5.99.8 | Rv1188 | -
pyrroline 5 carboxylate reductase | 1-Pyrroline-5-carboxylate + 2 H + Nicotinamide-adenine-dinucleotide-phosphate-reduced → Nicotinamide-adenine-dinucleotide-phosphate + L-Proline | cytoplasm | 1.5.1.2 | proC | -
Succinylglutamate desuccinylase | H2O + N2-Succinyl-L-glutamate → L-Glutamate + Succinate | cytoplasm | 3.5.1.96 | - | -
ornithine transaminase | 2-Oxoglutarate + Ornithine → L-Glutamate-5-semialdehyde + L-Glutamate | cytoplasm | 2.6.1.13 | Rv2321c and Rv2322c | -
L glutamate 5 semialdehyde dehydratase spontaneous | L-Glutamate-5-semialdehyde → 1-Pyrroline-5-carboxylate + H2O + H | cytoplasm | - | - | -

Genes: arcA, argF, Rv2321c, Rv2322c, proC, Rv1188